Automatic matches of the figure's words to Homo sapiens gene names (unchecked): ILK, PXN, RHO, VCL, SRC, GIT2, CDC42, ARF6

Caption: Predicted relationship between expressed and regulated genes within integrin, paxillin, and RhoGDI signaling pathways, and the consequent activation of diseases and biological functions in elderly individuals with T2D. The figure was adapted from the corresponding individual canonical signaling pathways generated by the Ingenuity Pathway Analysis system. ARF6, ADP-ribosylation factor 6; ARH, low density lipoprotein receptor adaptor protein 1; CDC42, Cell division control protein 42 homolog; ECM, extracellular matrix; ERM, ezrin/radixin/moesin; FAK, focal adhesion kinase; GEF, guanine nucleotide exchange factor; GIT2, G protein-coupled receptor kinase-interactor 2 isoform 4; GPCR, G protein-coupled receptors; GTP, guanosine triphosphate; ILK, Integrin-linked protein kinase; LIMK, lim kinase; MLCK, Myosin light-chain kinase; MRLC, myosin regulatory light chain; PAK; P21 activated kinase; PXN, paxillin; Rho GAP, Rho GTPase-activating proteins; VCL, vinculin.4. Discussion.
Paper: Cancer Signaling Transcriptome Is Upregulated in Type 2 Diabetes Mellitus. Enrique Almanza-Aguilera, et al. J Clin Med. 2021 Jan;10(1):85. PMC7795776, F5
Pathway figure: Predicted relationship between expressed and regulated genes within integrin, paxillin, and RhoGDI signaling pathways, and the consequent activation of diseases and biological functions in elderly individuals with T2D
